RHEA:60936: an (omega-1)-ethyl fatty acid + reduced [NADPH--hemoprotein reductase] + O2 = an (omega-1)-hydroxy-long-chain fatty acid + oxidized [NADPH--hemoprotein reductase] + H2O + H(+)

Participants:
- an (omega-1)-ethyl fatty acid [(ω−1)-ethyl fatty acid anion]: CHEBI:84493; formula C3H5O2R, charge -1; SMILES CC*C(=O)[O-]
- reduced [NADPH--hemoprotein reductase]: GENERIC:11964; reactive part FMNH2 (CHEBI:57618)
- O2 [dioxygen]: CHEBI:15379; formula O2, charge 0; SMILES O=O
- an (omega-1)-hydroxy-long-chain fatty acid [(ω−1)-hydroxy-long-chain fatty acid anion]: CHEBI:144045; formula C3H5O3R, charge -1; SMILES CC(O)*C(=O)[O-]
- oxidized [NADPH--hemoprotein reductase]: GENERIC:11965; reactive part FMN (CHEBI:58210)
- H2O [water]: CHEBI:15377; formula H2O, charge 0; SMILES O
- H(+) [hydron]: CHEBI:15378; formula H, charge 1; SMILES [H+]
Reaction SMILES (left to right): CC*C(=O)[O-].CC1=C(C)C=C2C(=C1)NC1=C(NC(=O)NC1=O)N2C[C@H](O)[C@H](O)[C@H](O)COP(=O)([O-])[O-].O=O>>CC(O)*C(=O)[O-].CC1=C(C)C=C2C(=C1)/N=C1/C(=O)[N-]C(=O)N=C1N2C[C@H](O)[C@H](O)[C@H](O)COP(=O)([O-])[O-].[H]O[H].[H+]
Status: approved, chemically balanced.
Gene Ontology function: GO:0120319 long-chain fatty acid omega-1 hydroxylase activity
Specific form of: an (omega-1)-ethyl fatty acid + reduced [NADPH--hemoprotein reductase] + O2 = an (omega-1)-hydroxy fatty acid + oxidized [NADPH--hemoprotein reductase] + H2O + H(+) (RHEA:44548)
General form of 2 reaction(s):
- (9Z)-octadecenoate + reduced [NADPH--hemoprotein reductase] + O2 = 17-hydroxy-(9Z)-octadecenoate + oxidized [NADPH--hemoprotein reductase] + H2O + H(+) (RHEA:60928)
- (9Z,12Z)-octadecadienoate + reduced [NADPH--hemoprotein reductase] + O2 = 17-hydroxy-(9Z,12Z)-octadecadienoate + oxidized [NADPH--hemoprotein reductase] + H2O + H(+) (RHEA:60932)

Enzymes curated in Swiss-Prot (1 proteins, 1 organisms):
- Starmerella bombicola (Yeast) (Candida bombicola): cyp52M1, Cytochrome P450 52-M1 (B8QHP1; experimental; PMID:23516968, PMID:24242247)

Literature: PMID:24242247
